Reactions and enzymes of one metabolic pathway
- choloylglycine hydrolase (EC 3.5.1.24): glycocholate + H2O = cholate + glycine
   note: natural substrates
   ids: KEGG R05835; MetaCyc CHOLOYLGLYCINE-HYDROLASE-RXN; SABIO-RK 5426; BRENDA BR22684
- choloylglycine hydrolase (EC 3.5.1.24); chenodeoxycholoyltaurine hydrolase (EC 3.5.1.74): chenodeoxycholoyltaurine + H2O = chenodeoxycholate + taurine
   note: natural substrates
   ids: KEGG R03977; MetaCyc CHENODEOXYCHOLOYLTAURINE-HYDROLASE-RXN; BRENDA BR22711
- choloylglycine hydrolase (EC 3.5.1.24); chenodeoxycholoyltaurine hydrolase (EC 3.5.1.74): taurocholic acid + H2O = 3alpha,7alpha,12alpha-trihydroxy-5beta-cholanate + taurine
   note: natural substrates
   ids: KEGG R02797; MetaCyc RXN-17385; SABIO-RK 2669; BRENDA BS140404
- choloylglycine hydrolase (EC 3.5.1.24): glycochenodeoxycholic acid + H2O = 3alpha,7alpha-dihydroxy-5beta-cholanate + Gly
   note: natural substrates
   ids: KEGG R03975; MetaCyc RXN-17388; BRENDA BS140405
- choloylglycine hydrolase (EC 3.5.1.24); chenodeoxycholoyltaurine hydrolase (EC 3.5.1.74): tauroursodeoxycholic acid + H2O = taurine + ursodeoxycholic acid
   note: natural substrates
   ids: MetaCyc RXN-21345; BRENDA BS140669
Gene names in square brackets are Swiss-Prot proteins with that EC number.

Pathway: bile acids deconjugation (MetaCyc pathway; reactions matched in BKMS-react)